Pathway: N-acetylneuraminate degradation
Organism: Streptococcus agalactiae serotype Ia (strain ATCC 27591 / A909 / CDC SS700)

Class: Amino-sugar metabolism

Sub-pathway: D-fructose 6-phosphate from N-acetylneuraminate
Step 3 of 5: N-acetylmannosamine-6-phosphate 2-epimerase, gene nanE (SAK_0066), UniProt Q3K3Z4, EC 5.1.3.9
  an N-acyl-D-mannosamine 6-phosphate => an N-acyl-D-glucosamine 6-phosphate [RHEA:23932]
  aldehydo-N-acetyl-D-mannosamine 6-phosphate => N-acetyl-D-glucosamine 6-phosphate [RHEA:25257]
  Evidence for the pathway: by sequence model
Step 5 of 5: Glucosamine-6-phosphate deaminase, gene nagB (SAK_0924), UniProt Q3K1Q7, EC 3.5.99.6
  alpha-D-glucosamine 6-phosphate + H2O = beta-D-fructose 6-phosphate + NH4(+) [RHEA:12172]
  Function: Catalyzes the reversible isomerization-deamination of glucosamine 6-phosphate (GlcN6P) to form fructose 6-phosphate (Fru6P) and ammonium ion.
  Evidence for the pathway: by sequence model
